Left side:
- 3-oxo-(21Z,24Z,27Z,30Z)-hexatriacontatetraenoyl-CoA [(21Z,24Z,27Z,30Z)-3-oxohexatriacontatetraenoyl-CoA(4−)]: CHEBI:74292; formula C57H92N7O18P3S, charge -4; SMILES CCCCC/C=C\C/C=C\C/C=C\C/C=C\CCCCCCCCCCCCCCCCCC(=O)CC(=O)SCCNC(=O)CCNC(=O)[C@H](O)C(C)(C)COP(=O)([O-])OP(=O)([O-])OC[C@H]1O[C@@H](n2cnc3c(N)ncnc32)[C@H](O)[C@@H]1OP(=O)([O-])[O-]
- NADPH [NADPH(4−)]: CHEBI:57783; formula C21H26N7O17P3, charge -4; SMILES NC(=O)C1=CN([C@@H]2O[C@H](COP(=O)([O-])OP(=O)([O-])OC[C@H]3O[C@@H](n4cnc5c(N)ncnc54)[C@H](OP(=O)([O-])[O-])[C@@H]3O)[C@@H](O)[C@H]2O)C=CC1
- H(+) [hydron]: CHEBI:15378; formula H, charge 1; SMILES [H+]
Right side:
- (3R)-hydroxy-(21Z,24Z,27Z,30Z)-hexatriacontatetraenoyl-CoA [(3R,21Z,24Z,27Z,30Z)-3-hydroxyhexatriacontatetraenoyl-CoA(4−)]: CHEBI:76437; formula C57H94N7O18P3S, charge -4; SMILES CCCCC/C=C\C/C=C\C/C=C\C/C=C\CCCCCCCCCCCCCCCCC[C@@H](O)CC(=O)SCCNC(=O)CCNC(=O)[C@H](O)C(C)(C)COP(=O)([O-])OP(=O)([O-])OC[C@H]1O[C@@H](n2cnc3c(N)ncnc32)[C@H](O)[C@@H]1OP(=O)([O-])[O-]
- NADP(+) [NADP(3−)]: CHEBI:58349; formula C21H25N7O17P3, charge -3; SMILES NC(=O)c1ccc[n+]([C@@H]2O[C@H](COP(=O)([O-])OP(=O)([O-])OC[C@H]3O[C@@H](n4cnc5c(N)ncnc54)[C@H](OP(=O)([O-])[O-])[C@@H]3O)[C@@H](O)[C@H]2O)c1
Reaction SMILES (left to right): CCCCC/C=C\C/C=C\C/C=C\C/C=C\CCCCCCCCCCCCCCCCCC(=O)CC(=O)SCCNC(=O)CCNC(=O)[C@H](O)C(C)(C)COP(=O)([O-])OP(=O)([O-])OC[C@H]1O[C@@H](N2C=NC3=C2N=CN=C3N)[C@H](O)[C@@H]1OP(=O)([O-])[O-].NC(=O)C1=CN([C@@H]2O[C@H](COP(=O)([O-])OP(=O)([O-])OC[C@H]3O[C@@H](N4C=NC5=C4N=CN=C5N)[C@H](OP(=O)([O-])[O-])[C@@H]3O)[C@@H](O)[C@H]2O)C=CC1.[H+]>>CCCCC/C=C\C/C=C\C/C=C\C/C=C\CCCCCCCCCCCCCCCCC[C@@H](O)CC(=O)SCCNC(=O)CCNC(=O)[C@H](O)C(C)(C)COP(=O)([O-])OP(=O)([O-])OC[C@H]1O[C@@H](N2C=NC3=C2N=CN=C3N)[C@H](O)[C@@H]1OP(=O)([O-])[O-].NC(=O)C1=CC=C[N+]([C@@H]2O[C@H](COP(=O)([O-])OP(=O)([O-])OC[C@H]3O[C@@H](N4C=NC5=C4N=CN=C5N)[C@H](OP(=O)([O-])[O-])[C@@H]3O)[C@@H](O)[C@H]2O)=C1
Status: approved, chemically balanced.

Literature: PMID:12482854

These participants make up RHEA:39407: 3-oxo-(21Z,24Z,27Z,30Z)-hexatriacontatetraenoyl-CoA + NADPH + H(+) = (3R)-hydroxy-(21Z,24Z,27Z,30Z)-hexatriacontatetraenoyl-CoA + NADP(+)
Gene Ontology function: GO:0018454 acetoacetyl-CoA reductase activity
Specific form of: a very-long-chain (3R)-3-hydroxyacyl-CoA + NADP(+) = a very-long-chain 3-oxoacyl-CoA + NADPH + H(+) (RHEA:48680)
